Reaction catalysed:
- 3 3'-(hydroxy)phthioceranyl-2'-palmitoyl(stearoyl)-2-O-sulfo-alpha,alpha-trehalose = 3,6,6'-tris-(hydroxy)phthioceranyl-2-palmitoyl(stearoyl)-2'-sulfo-alpha-alpha-trehalose + 2 2'-palmitoyl/stearoyl-2-O-sulfo-alpha,alpha-trehalose

Swiss-Prot proteins (1 in 1 organisms):
- Mycobacterium tuberculosis (strain ATCC 25618 / H37Rv): chp1 (O07801)

This is EC 2.3.1.284, 3'-(hydroxy)phthioceranyl-2'-palmitoyl(stearoyl)-2-O-sulfo-trehalose (hydroxy)phthioceranyltransferase.
Class: Transferases (EC 2.-.-.-) > Acyltransferases (EC 2.3.-.-) > Transferring groups other than amino-acyl groups (EC 2.3.1.-)
Comments:
- The enzyme, present in mycobacteria, catalyzes the ultimate step in the biosynthesis of mycobacterial sulfolipids.
- It catalyzes two successive transfers of a (hydroxy)phthioceranyl group from two diacylated intermediates to third diacylated intermediate, generating the tetraacylated sulfolipid.
